Receptor: AT5G47510
Organism: Arabidopsis thaliana

Ligands in cell-cell communication lists:
1. AT4G04460: listed by PlantPhoneDB; from STRING
2. BG3 (Probable glucan endo-1,3-beta-glucosidase BG3): listed by PlantPhoneDB; from interactome2.0